CASP2 (caspase 2)
Homo sapiens, PhosphoSitePlus regulatory sites

Protein type: Apoptosis; EC 3.4.22.55; Protease
UniProt: P42575

Modified sites with a known effect (8):
- K15 ubiquitylation: SWSTFQHkELMAADR | function: molecular association, regulation; enzymatic activity, induced | process: apoptosis, induced | protein binding: CASP2 (induced) | PMID 29875129
- K77 sumoylation: MRELIQAkVGSFSQN | domain CARD | function: intracellular localization; enzymatic activity, induced | note: maturation of procaspase-2 | PMID 15882978
- S139 phosphorylation: LSCDYDLsLPFPVCE | function: molecular association, regulation; protein processing; enzymatic activity, induced | process: cell cycle regulation | protein binding: 14-3-3 zeta (induced) | PMID 19203584; 28943433
- K152 ubiquitylation: CESCPLYkKLRLSTD | function: molecular association, regulation; enzymatic activity, induced | process: apoptosis, induced | protein binding: CASP2 (induced) | PMID 29875129
- K153 ubiquitylation: ESCPLYKkLRLSTDT | function: molecular association, regulation; enzymatic activity, induced | process: apoptosis, induced | protein binding: CASP2 (induced) | PMID 29875129
- S157 phosphorylation: LYKKLRLsTDTVEHS | function: protein conformation; activity, inhibited | note: lack of phosphorylation of this residue leads to Casp's dimerization and activation | PMID 16193064
- S164 phosphorylation: STDTVEHsLDNKDGP | function: molecular association, regulation | protein binding: 14-3-3 zeta (induced) | PMID 28943433
- S340 phosphorylation: DGKNHAGsPGCEESD | domain Peptidase_C14 | process: apoptosis, altered | PMID 19730412
